P3H4 (Homo sapiens): relations recorded in Comparative Toxicogenomics Database

P3H4 is affected by 2,2',4,4'-Tetrabromodiphenyl ether [PMID 23146750]; 2-methylcholine [PMID 21179406]; Aflatoxin B2 alpha [PMID 30157460]; Copper [PMID 24690739]; N(alpha)-methyl-L-tryptophan [PMID 31054353]; acrylamide [PMID 32763439]; aflatoxin B1 [PMID 27153756, 30157460]; benzo[a]pyrene [PMID 30157460]; bis(2-ethylhexyl) phthalate [PMID 31163220]; bisphenol A [PMID 23146750, 25047013, 30816183, 32156529, 32528016, 34947998]; cobalt dichloride [PMID 19376846]; copper(II) chloride [PMID 17211630]; copper(II) sulfate [PMID 19549813]; crocidolite asbestos [PMID 29523930]; cyclosporin A [PMID 25562108]; disulfiram [PMID 24690739]; hydrogen peroxide [PMID 21179406]; ivermectin [PMID 32959892]; perfluorooctanoic acid [PMID 23146750, 26879310]; sodium arsenite [PMID 20371982]; temozolomide [PMID 31758290]; testosterone enanthate [PMID 17440010]; urethane [PMID 28818685]; valproic acid [PMID 23179753, 24383497, 25979313, 28001369, 29154799].